IscR regulon
Pseudoalteromonas tunicata D2, RegPrecise 3

Biological process: Iron-sulfur cluster biogenesis
Effector: Iron-sulfur cluster redox state
Regulator family: Rrf2
Regulator locus tag: PTD2_13944
Regulog: IscR - Alteromonadales
Regulator type: Transcription factor
Regulation mode: activator (repressor)
Size: 11 genes in 4 operons
Method: comparative genomics reconstruction; positions are relative to the first gene's start codon

Regulated operons:
- ydhD. Site: AATCCCGAGTATTTTACTCAAGTTT at -164 (score 5). Genes: ydhD (PTD2_10759): Probable monothiol glutaredoxin ydhD.
- iscR-iscS-iscU-iscA-hscB-hscA-fdx. Sites: ATACTTGACTAAATTAGTCGGGTAT at -149 (score 7.4); ATACTTGACTAAATTAGTCGGGTAA at -107 (score 7.3); ATACTTGACTCTTTTAGTCAGGTTA at -66 (score 6.4). Genes: iscR (PTD2_13944): Iron-sulfur cluster regulator IscR; iscS (PTD2_13939): Cysteine desulfurase (EC 2.8.1.7), IscS subfamily; iscU (PTD2_13934): Iron-sulfur cluster assembly scaffold protein IscU; iscA (PTD2_13929): Iron binding protein IscA for iron-sulfur cluster assembly; hscB (PTD2_13924): Chaperone protein HscB; hscA (PTD2_13919): Chaperone protein HscA; fdx (PTD2_13914): ferredoxin, 2Fe-2S type, ISC system.
- erpA. Site: GTACTTGATTAAAACACTCGGGTAT at -62 (score 6.6). Genes: erpA (PTD2_12764): ErpA, essential respiratory protein A / probable iron binding protein from the HesB_IscA_SufA family.
- nfuA-CPS_0221. Site: ATACCCGAGTATTTTAGTCAACTAT at -35 (score 6.1). Genes: nfuA (PTD2_16836): NfuA Fe-S protein maturation; CPS_0221 (PTD2_16841): Conserved hypothetical protein.
